Candidate Homo sapiens genes, from OCR of the figure and alias matching: MDM2, NRP1, SUFU, EGF, RAB23, WIF1, BOC, GAS1, GPC3, CUL3, ITCH, MYCBP, STAT3, BMI1, CCND1, BCL2, ABCG2, GRK2, SMO

Caption: A diagram of Hh signaling in mammalian cells. SMO is the key signal transducer of the Hh pathway. In the absence of the Hh ligands, Hh receptor PTC is localized in the cilium to inhibit SMO signaling. Co-receptors of Hh include CDO (cell adhesion molecule-related/down-regulated by oncogenes), Brother of CDO (BOC), Gas1, Glypican 3 (GPC3) and GPC5. Wnt inhibitory factor-1 (WIF1) can also regulate Hh signaling through association with CDO, BOC or GPC5. Gli molecules are processed with help of Su (Fu)/KIF7, β-TRCP molecules into repressor forms, which turn off the Hh signaling pathway. Other negative regulators of Gli molecules include Rab23, Protein kinase A (PKA), Suppressor of Fused (SuFu), tumor suppressor SNF5, Culin 3 (Cul3), p66β and Itchy E3 ubiquitin ligase (Itch) through regulation Gli protein modifications, nuclear-cytoplasm shuttling as well as transcriptional activities. In the presence of Hh, PTC is shuttled out of cilium and is unable to inhibit SMO. The ciliary localization of SMO is thought to require β-arrestin 2 (βArr2) and G protein coupled receptor kinase 2 (GRK2). Hh reception promotes SMO conformational changes to form dimers/oligomers. Gli molecules are then processed to active forms (GliA), which will activate the Hh target genes. KIF and SuFu can inhibit this process. Mycbp and protein kinase C isoform τ/λ (PKτ/λ) positively regulate Gli transcriptional activity. Positive regulators are in red, negative regulators are in blue and target genes are in pink. KIF7 can function (in black) as a negative regulator or a positive regulator. The interacting pathways with the Hh pathway are in green. Although the role of cilium for Hh signaling during embryonic development is well established, cancer cells generally lack cilia. It has been demonstrated that lack of cilia prevents development of BCCs in mice, it is not clear whether this is true for all other types of Hh signaling-associated cancer (color figure online)
Paper: The Hedgehog pathway: role in cell differentiation, polarity and proliferation. Yanfei Jia, et al. Arch Toxicol. ;89(2):179-191. PMC4630008, Fig. 1
Pathway figure: Diagram of Hh signaling in mammalian cells
